Pathway figure: Plumbagin Suppresses Breast Cancer Progression by Downregulating HIF-1A Expression via a PI3K/Akt/mTOR Independent Pathway under Hypoxic Condition
Paper: Plumbagin Suppresses Breast Cancer Progression by Downregulating HIF-1α Expression via a PI3K/Akt/mTOR Independent Pathway under Hypoxic Condition. Supawan Jampasri, et al. Molecules. 2022 Sep;27(17):5716. PMC9457614, F7

Caption: A proposed mechanism of action of plumbagin on MCF-7 cells.
